Organism: Homo sapiens
Source: CORUM
Purification: affinity chromatography technology
Reference: PMID 9756848

Subunits (3):
- NONO (non-POU domain containing octamer binding): Non-POU domain-containing octamer-binding protein; 1 copies
- SFPQ (splicing factor proline and glutamine rich): Splicing factor, proline- and glutamine-rich; 1 copies
- TOP1 (DNA topoisomerase I): DNA topoisomerase 1; 1 copies

Complex: TOP1-PSF-P54 complex
Functions: nucleus; RNA splicing
